Curated chemical-gene interactions, Comparative Toxicogenomics Database (part 3 of 6)
Organism: Mus musculus

- Estradiol inhibits the reaction [the compound promotes the reaction [Estrogens deficiency inhibits the reaction [Glucose results in increased secretion of INS1 protein]]] (PMID 25859628)
- Estradiol inhibits the reaction [[Estrogens deficiency co-treated with the compound] results in increased expression of INS1 protein] (PMID 25859628)
- [Estrogens deficiency co-treated with the compound] inhibits the reaction [INS1 protein results in decreased abundance of Blood Glucose] (PMID 25859628)
- [Estrogens deficiency co-treated with the compound] results in increased expression of INS1 protein (PMID 25859628)
- Plant Extracts inhibits the reaction [[sodium arsenite results in increased abundance of the compound] which results in decreased expression of INS2 protein] (PMID 32226249)
- the compound inhibits the reaction [Lipopolysaccharides results in increased phosphorylation of IRF3 protein] (PMID 23106696)
- STING1 promotes the reaction [the compound results in increased phosphorylation of IRF3 protein] (PMID 38684648)
- 2-aminoethyl diphenylborinate inhibits the reaction [the compound results in increased expression of ITPR1 protein modified form] (PMID 27638049)
- 4,4'-Diisothiocyanostilbene-2,2'-Disulfonic Acid inhibits the reaction [the compound results in increased expression of ITPR1 protein modified form] (PMID 27638049)
- antimony trichloride promotes the reaction [the compound results in increased expression of ITPR2 mRNA] (PMID 34091186)
- the compound promotes the reaction [antimony trichloride results in increased expression of ITPR2 mRNA] (PMID 34091186)
- Metformin inhibits the reaction [the compound results in decreased expression of ITPR2 mRNA] (PMID 29095437)
- baicalin promotes the reaction [the compound results in increased phosphorylation of JAK2 protein] (PMID 35088608)
- Metformin inhibits the reaction [the compound results in increased expression of JKAMP mRNA] (PMID 29095437)
- the compound promotes the reaction [Lipopolysaccharides results in increased phosphorylation of and results in increased activity of JUN protein] (PMID 23106696)
- Propranolol inhibits the reaction [the compound results in decreased expression of KCNQ1OT1 mRNA] (PMID 36707890)
- 18alpha,20beta-hydroxy-11-oxo-norolean-12-en-3beta-yl-2-O-beta-D-glucopyranurosyl-alpha-D-glucopyranosiduronate magnesium tetrahydrate inhibits the reaction [the compound results in increased expression of KEAP1 protein] (PMID 33846815)
- 3-methyladenine inhibits the reaction [the compound results in increased expression of LAMP1 mRNA] (PMID 33462182)
- 3-methyladenine inhibits the reaction [the compound results in increased expression of LAMP1 protein] (PMID 33462182)
- Acetylcysteine affects the reaction [the compound results in increased expression of LAMP1 mRNA] (PMID 33462182)
- Acetylcysteine affects the reaction [the compound results in increased expression of LAMP1 protein] (PMID 33462182)
- Taurine inhibits the reaction [the compound results in increased expression of LAMP1 protein] (PMID 30237538)
- TFEB protein affects the reaction [the compound results in increased expression of LAMP1 protein] (PMID 33462182)
- [the compound results in increased abundance of arsenite] which results in increased expression of LBP protein (PMID 36791901)
- Metformin inhibits the reaction [the compound results in decreased expression of LCE1D mRNA] (PMID 29095437)
- Metformin inhibits the reaction [the compound results in decreased expression of LCORL mRNA] (PMID 29095437)
- LGALS1 protein results in decreased secretion of the compound (PMID 21596116)
- LGALS1 protein results in increased susceptibility to the compound (PMID 21596116)
- Metformin inhibits the reaction [the compound results in increased expression of LMNA mRNA] (PMID 29095437)
- Taurine inhibits the reaction [the compound results in increased cleavage of MAP1LC3B protein] (PMID 30677399)
- Taurine inhibits the reaction [the compound results in increased expression of MAP1LC3B protein] (PMID 30237538)
- MAP2K3 protein affects the susceptibility to the compound (PMID 16818652)
- MAP2K3 protein promotes the reaction [the compound results in increased phosphorylation of and results in increased activity of MAPK14 protein] (PMID 16818652)
- MAP2K4 protein results in increased susceptibility to the compound (PMID 16184197)
- MAP2K6 protein affects the susceptibility to the compound (PMID 16818652)
- MAP2K6 protein promotes the reaction [the compound results in increased phosphorylation of and results in increased activity of MAPK14 protein] (PMID 16818652)
- Metformin inhibits the reaction [the compound results in decreased expression of MAP4K2 mRNA] (PMID 29095437)
- 2-(2-amino-3-methoxyphenyl)-4H-1-benzopyran-4-one inhibits the reaction [the compound results in increased phosphorylation of MAPK1 protein] (PMID 24157283)
- Acetylcysteine inhibits the reaction [the compound results in decreased phosphorylation of MAPK1 protein] (PMID 21533816)
- [the compound co-treated with 6,7-dimethoxy-3-phenylquinoxaline] results in decreased activity of MAPK1 protein (PMID 17050201)
- the compound results in increased phosphorylation of and results in increased activity of MAPK14 protein (PMID 16818652)
- 2-(2-amino-3-methoxyphenyl)-4H-1-benzopyran-4-one inhibits the reaction [the compound results in increased phosphorylation of MAPK3 protein] (PMID 24157283)
- Acetylcysteine inhibits the reaction [the compound results in decreased phosphorylation of MAPK3 protein] (PMID 21533816)
- [the compound co-treated with 6,7-dimethoxy-3-phenylquinoxaline] results in decreased activity of MAPK3 protein (PMID 17050201)
- MAPK8 protein results in increased susceptibility to the compound (PMID 16818652)
- MAPK8 results in increased susceptibility to the compound (PMID 16818652)
- [the compound results in increased abundance of arsenite] which results in increased phosphorylation of MAPK9 protein (PMID 36791901)
- MAPK9 protein results in increased susceptibility to the compound (PMID 16818652)
- MAPK9 results in increased susceptibility to the compound (PMID 16818652)
- Acetylcysteine inhibits the reaction [the compound results in decreased expression of MCL1 mRNA] (PMID 21533816)
- Metformin inhibits the reaction [the compound results in increased expression of MCTP2 mRNA] (PMID 29095437)
- Metformin inhibits the reaction [the compound results in increased expression of MED29 mRNA] (PMID 29095437)
- the compound promotes the reaction [METTL14 protein binds to NLRP3 mRNA] (PMID 35226250)
- Metformin inhibits the reaction [the compound results in decreased expression of METTL22 mRNA] (PMID 29095437)
- salvianolic acid A inhibits the reaction [the compound results in increased expression of MFN1 protein] (PMID 29867492)
- salvianolic acid A inhibits the reaction [the compound results in increased expression of MFN2 protein] (PMID 29867492)
- the compound promotes the reaction [Lutein results in increased expression of MGST1 mRNA] (PMID 25815309)
- Lutein promotes the reaction [the compound results in increased expression of MGST1 mRNA] (PMID 26187899)
- Butyrates inhibits the reaction [the compound results in increased expression of MIR122 mRNA] (PMID 36473683)
- MIR122 mRNA affects the reaction [Butyrates inhibits the reaction [the compound results in decreased expression of OCLN protein]] (PMID 36473683)
- MIR34A affects the reaction [the compound results in decreased expression of SIRT1 protein] (PMID 36707890)
- Propranolol inhibits the reaction [the compound results in increased expression of MIR34A mRNA] (PMID 36707890)
- the compound promotes the reaction [1,2-Dimethylhydrazine results in increased activity of MPO protein] (PMID 30090573)
- Taurine inhibits the reaction [the compound results in increased expression of MPO protein] (PMID 30237538)
- 3-methyladenine inhibits the reaction [the compound results in decreased phosphorylation of MTOR protein] (PMID 33462182)
- Sirolimus promotes the reaction [the compound results in decreased phosphorylation of MTOR protein] (PMID 33462182)
- [the compound results in increased abundance of arsenite] which results in increased expression of MUC2 mRNA (PMID 36791901)
- [the compound results in increased abundance of arsenite] which results in increased expression of MUC2 protein (PMID 36791901)
- [Genistein co-treated with the compound] results in decreased expression of MYC protein (PMID 21078540)
- Metformin inhibits the reaction [the compound results in increased expression of MYZAP mRNA] (PMID 29095437)
- Metformin inhibits the reaction [the compound results in decreased expression of NAGLU mRNA] (PMID 29095437)
- 1,2-Dihydroxybenzene-3,5-Disulfonic Acid Disodium Salt inhibits the reaction [the compound results in increased expression of NFE2L2 mRNA] (PMID 22488045)
- 1,2-Dihydroxybenzene-3,5-Disulfonic Acid Disodium Salt inhibits the reaction [the compound results in increased expression of NFE2L2 protein] (PMID 22488045)
- 18alpha,20beta-hydroxy-11-oxo-norolean-12-en-3beta-yl-2-O-beta-D-glucopyranurosyl-alpha-D-glucopyranosiduronate magnesium tetrahydrate inhibits the reaction [the compound results in decreased expression of NFE2L2 protein] (PMID 33603344, 33846815)
- Acetylcysteine inhibits the reaction [the compound results in decreased expression of NFE2L2 protein] (PMID 24157283)
- [the compound co-treated with Grape Seed Proanthocyanidins] results in increased expression of NFE2L2 mRNA (PMID 25966753)
- the compound promotes the reaction [Lutein results in increased expression of NFE2L2 mRNA] (PMID 25815309)
- the compound promotes the reaction [Lutein results in increased expression of NFE2L2 protein] (PMID 25815309)
- Lutein promotes the reaction [the compound results in increased expression of NFE2L2 mRNA] (PMID 26187899)
- Lutein promotes the reaction [the compound results in increased expression of NFE2L2 protein] (PMID 26187899)
- NFE2L2 protein affects the reaction [the compound results in decreased expression of TNF protein] (PMID 29049341)
- NFE2L2 protein affects the reaction [the compound results in increased expression of NQO1 mRNA] (PMID 29049341)
- NFE2L2 protein promotes the reaction [the compound results in increased expression of NQO1 protein] (PMID 39630573)
- SB 203580 inhibits the reaction [the compound results in increased expression of NFE2L2 mRNA] (PMID 22488045)
- Thioctic Acid inhibits the reaction [the compound results in increased expression of NFE2L2 mRNA] (PMID 22488045)
- Thioctic Acid inhibits the reaction [the compound results in increased expression of NFE2L2 protein] (PMID 22488045)
- the compound inhibits the reaction [lipopolysaccharide, E coli O55-B5 results in decreased expression of NFKBIA protein] (PMID 38237221)
- [the compound results in increased abundance of arsenite] which results in increased expression of NLRP3 mRNA (PMID 36791901)
- Taurine inhibits the reaction [the compound results in increased expression of NLRP3 protein] (PMID 30237538)
- the compound inhibits the reaction [[Lipopolysaccharides results in increased expression of NOS2 protein] which results in increased chemical synthesis of Nitric Oxide] (PMID 23106696)
- Acetylcysteine inhibits the reaction [the compound results in decreased expression of NQO1 mRNA] (PMID 21533816)
- [the compound co-treated with Grape Seed Proanthocyanidins] results in increased expression of NQO1 mRNA (PMID 25966753)
- the compound promotes the reaction [Lutein results in increased expression of NQO1 mRNA] (PMID 25815309)
- the compound promotes the reaction [Lutein results in increased expression of NQO1 protein] (PMID 25815309)
- the compound promotes the reaction [Tetrachlorodibenzodioxin results in increased expression of and results in increased activity of NQO1 protein] (PMID 39630573)
- the compound promotes the reaction [Tetrachlorodibenzodioxin results in increased expression of NQO1 mRNA] (PMID 16274885, 39630573)
- the compound results in increased expression of and results in increased activity of NQO1 protein (PMID 39630573)
- Buthionine Sulfoximine promotes the reaction [the compound promotes the reaction [Tetrachlorodibenzodioxin results in increased expression of NQO1 mRNA]] (PMID 16274885)
- Lutein promotes the reaction [the compound results in increased expression of NQO1 mRNA] (PMID 26187899)
- Lutein promotes the reaction [the compound results in increased expression of NQO1 protein] (PMID 26187899)
- Tetrachlorodibenzodioxin promotes the reaction [the compound results in increased expression of and results in increased activity of NQO1 protein] (PMID 39630573)
- Tetrachlorodibenzodioxin promotes the reaction [the compound results in increased expression of NQO1 mRNA] (PMID 39630573)
- the compound promotes the reaction [Reserpine results in decreased expression of NTRK2 protein] (PMID 26114099)
- [the compound results in increased abundance of arsenite] which results in decreased expression of OCLN mRNA (PMID 36791901)
- Butyrates inhibits the reaction [the compound results in decreased expression of OCLN protein] (PMID 36473683)
- salvianolic acid A inhibits the reaction [the compound results in increased expression of OPA1 protein] (PMID 29867492)
- Acetylcysteine inhibits the reaction [the compound results in increased activity of PARP1 protein] (PMID 24157283)
- Acetylcysteine inhibits the reaction [the compound results in increased cleavage of PARP1 protein] (PMID 21565247)
- the compound promotes the reaction [Drugs, Chinese Herbal results in increased cleavage of PARP1 protein] (PMID 28587418)
- Deoxyglucose promotes the reaction [Metformin inhibits the reaction [the compound results in increased expression of PARP1 protein modified form]] (PMID 29095437)
- [Genistein co-treated with the compound] results in increased cleavage of PARP1 protein (PMID 21078540)
- Glucose deficiency inhibits the reaction [the compound results in increased expression of PARP1 protein modified form] (PMID 29095437)
- Metformin inhibits the reaction [the compound results in increased expression of PARP1 protein modified form] (PMID 29095437)
- Rotenone inhibits the reaction [the compound results in increased expression of PARP1 protein modified form] (PMID 29095437)
- Taurine inhibits the reaction [the compound results in increased expression of PCK1 mRNA] (PMID 30362509)
- Metformin inhibits the reaction [the compound results in increased expression of PDRG1 mRNA] (PMID 29095437)
- Metformin inhibits the reaction [the compound results in decreased expression of PGM2 mRNA] (PMID 29095437)
- Metformin inhibits the reaction [the compound results in increased expression of PHLDA3 mRNA] (PMID 29095437)
- Metformin inhibits the reaction [the compound results in decreased expression of PIAS2 mRNA] (PMID 29095437)
- Metformin inhibits the reaction [the compound results in increased expression of PILRA mRNA] (PMID 29095437)
- benzyloxycarbonylleucyl-leucyl-leucine aldehyde inhibits the reaction [the compound results in decreased expression of PIN1 protein] (PMID 30093655)
- PIN1 protein affects the susceptibility to the compound (PMID 30093655)
- Taurine inhibits the reaction [the compound results in decreased expression of PKLR mRNA] (PMID 30362509)
- the compound inhibits the reaction [Bleomycin results in increased expression of PML protein] (PMID 24762191)
- the compound results in increased sumoylation of and results in increased localization of and results in increased degradation of [PML protein mutant form binds to PML protein mutant form] (PMID 20609355)
- Metformin inhibits the reaction [the compound results in increased expression of PMM2 mRNA] (PMID 29095437)
- the compound inhibits the reaction [RXRA protein binds to PPARG protein] (PMID 15916724)
- Taurine inhibits the reaction [the compound results in decreased expression of PPARG protein] (PMID 30362509)
- salvianolic acid A inhibits the reaction [the compound results in decreased expression of PPARGC1A protein] (PMID 29867492)
- Taurine inhibits the reaction [the compound results in increased expression of PPARGC1A mRNA] (PMID 30362509)
- Metformin inhibits the reaction [the compound results in increased expression of PPM1D mRNA] (PMID 29095437)
- the compound promotes the reaction [Lipopolysaccharides results in increased expression of PTGS2 mRNA] (PMID 20339114)
- [Genistein co-treated with the compound] results in decreased expression of PTGS2 protein (PMID 21078540)
- PTPRC protein alternative form affects the susceptibility to the compound (PMID 25410152)
- the compound results in increased expression of and affects the localization of RAC1 protein (PMID 27638049)
- Metformin inhibits the reaction [the compound results in decreased expression of RAD51C mRNA] (PMID 29095437)
- the compound results in increased degradation of and results in decreased expression of RARA protein (PMID 15688020)
- the compound inhibits the reaction [Tretinoin results in increased expression of RARB mRNA] (PMID 15688020)
- the compound results in increased degradation of and results in decreased expression of RARG protein (PMID 15688020)
- [the compound results in increased abundance of arsenite] which results in decreased expression of REG3B mRNA (PMID 36791901)
- [the compound results in increased abundance of arsenite] which results in decreased expression of REG3G mRNA (PMID 36791901)
- 1,2-Dihydroxybenzene-3,5-Disulfonic Acid Disodium Salt inhibits the reaction [the compound results in increased phosphorylation of RELA protein] (PMID 22488045)
- 18alpha,20beta-hydroxy-11-oxo-norolean-12-en-3beta-yl-2-O-beta-D-glucopyranurosyl-alpha-D-glucopyranosiduronate magnesium tetrahydrate inhibits the reaction [the compound results in increased phosphorylation of RELA protein] (PMID 35317438)
- [the compound co-treated with 3-(4-methylphenylsulfonyl)-2-propenenitrile co-treated with lipopolysaccharide, E coli O55-B5] results in increased expression of RELA protein (PMID 38237221)
- the compound promotes the reaction [3-(4-methylphenylsulfonyl)-2-propenenitrile inhibits the reaction [lipopolysaccharide, E coli O55-B5 affects the localization of RELA protein]] (PMID 38237221)
- the compound results in increased expression of and results in increased phosphorylation of RELA protein (PMID 34333357)
- baicalin inhibits the reaction [the compound results in increased expression of and results in increased phosphorylation of RELA protein] (PMID 34333357)
- [Genistein co-treated with the compound] results in decreased expression of RELA protein (PMID 21078540)
- Thioctic Acid inhibits the reaction [the compound results in increased phosphorylation of RELA protein] (PMID 22488045)
- Metformin inhibits the reaction [the compound results in decreased expression of RHOBTB1 mRNA] (PMID 29095437)
- Metformin inhibits the reaction [the compound results in increased expression of RNASEL mRNA] (PMID 29095437)
- antimony trichloride promotes the reaction [the compound results in decreased expression of RYR2 protein] (PMID 34091186)
- [the compound co-treated with antimony trichloride] results in increased expression of RYR2 mRNA (PMID 34091186)
- the compound promotes the reaction [antimony trichloride results in decreased expression of RYR2 protein] (PMID 34091186)
- Metformin inhibits the reaction [the compound results in increased expression of SCD3 mRNA] (PMID 29095437)
- Ascorbic Acid inhibits the reaction [the compound results in decreased expression of SDHA protein] (PMID 19422848)
- Taurine inhibits the reaction [the compound results in decreased expression of SDHA protein] (PMID 19422848)
- Propranolol inhibits the reaction [the compound results in decreased expression of SIRT1 mRNA] (PMID 36707890)
- Propranolol inhibits the reaction [the compound results in decreased expression of SIRT1 protein] (PMID 36707890)
- Metformin inhibits the reaction [the compound results in increased expression of SKP2 mRNA] (PMID 29095437)
- Metformin inhibits the reaction [the compound results in decreased expression of SLC25A37 mRNA] (PMID 29095437)
- Taurine inhibits the reaction [the compound results in decreased expression of SLC2A2 protein] (PMID 30362509)
- salubrinal promotes the reaction [the compound results in increased expression of SLC38A2 mRNA] (PMID 23892647)
- Thioctic Acid inhibits the reaction [the compound results in increased expression of SLC38A2 mRNA] (PMID 23892647)
- 3-methyladenine inhibits the reaction [the compound results in decreased expression of SQSTM1 protein] (PMID 33462182)
- Acetylcysteine inhibits the reaction [the compound results in decreased expression of SQSTM1 protein] (PMID 33462182)
- the compound affects the reaction [lipopolysaccharide, E coli O55-B5 affects the expression of SQSTM1 protein] (PMID 33462182)
- Chloroquine inhibits the reaction [the compound results in decreased expression of SQSTM1 protein] (PMID 33462182)
- Taurine inhibits the reaction [the compound results in decreased expression of SQSTM1 protein] (PMID 30237538, 30677399)
- TFEB protein affects the reaction [the compound results in decreased expression of SQSTM1 protein] (PMID 33462182)
- Metformin inhibits the reaction [the compound results in increased expression of SRR mRNA] (PMID 29095437)
- Metformin inhibits the reaction [the compound results in increased expression of ST3GAL2 mRNA] (PMID 29095437)
- the compound inhibits the reaction [Lipopolysaccharides results in increased phosphorylation of STAT1 protein] (PMID 23106696)
- baicalin promotes the reaction [the compound results in increased phosphorylation of STAT3 protein] (PMID 35088608)
- Metformin inhibits the reaction [the compound results in decreased expression of TAF15 mRNA] (PMID 29095437)
- Acetylcysteine inhibits the reaction [the compound results in decreased activity of TERT protein] (PMID 18336854)
- diphenyleneiodonium inhibits the reaction [the compound results in decreased activity of TERT protein] (PMID 18336854)
- [the compound results in increased abundance of arsenite] which results in increased expression of TF protein (PMID 36791901)
- Acetylcysteine inhibits the reaction [the compound affects the localization of TFEB protein] (PMID 33462182)
- 2-aminoethoxydiphenyl borate inhibits the reaction [the compound results in decreased expression of TGFB1 mRNA] (PMID 27461142)
- 4,4'-Diisothiocyanostilbene-2,2'-Disulfonic Acid inhibits the reaction [the compound results in decreased expression of TGFB1 mRNA] (PMID 27461142)
- [the compound co-treated with Cyclosporine] affects the expression of TGFB1 mRNA (PMID 19545743)
- Quin2 inhibits the reaction [the compound results in decreased expression of TGFB1 mRNA] (PMID 27461142)
- Taurine inhibits the reaction [the compound results in decreased expression of TH mRNA] (PMID 23392890)
- Taurine inhibits the reaction [the compound results in decreased expression of THRB mRNA] (PMID 23392932)
- Taurine inhibits the reaction [the compound results in decreased expression of THRB protein] (PMID 23392932)
- Metformin inhibits the reaction [the compound results in decreased expression of TIMP3 mRNA] (PMID 29095437)
- 18alpha,20beta-hydroxy-11-oxo-norolean-12-en-3beta-yl-2-O-beta-D-glucopyranurosyl-alpha-D-glucopyranosiduronate magnesium tetrahydrate inhibits the reaction [the compound results in increased expression of TLR4 protein] (PMID 33603344, 35317438)
- baicalin inhibits the reaction [the compound results in increased expression of TLR4 protein] (PMID 34333357)
- 18alpha,20beta-hydroxy-11-oxo-norolean-12-en-3beta-yl-2-O-beta-D-glucopyranurosyl-alpha-D-glucopyranosiduronate magnesium tetrahydrate inhibits the reaction [the compound results in increased expression of TNF protein] (PMID 33603344, 33846815, 35317438)
- [the compound co-treated with Cyclosporine] affects the expression of TNF mRNA (PMID 19545743)
- [the compound results in increased abundance of arsenite] which results in increased expression of TNF protein (PMID 36791901)
- baicalin inhibits the reaction [the compound results in increased expression of TNF protein] (PMID 34333357, 35088608)
- Plant Extracts inhibits the reaction [[sodium arsenite results in increased abundance of the compound] which results in increased expression of TNF protein] (PMID 32226249)
- Taurine inhibits the reaction [the compound results in increased expression of TNF protein] (PMID 30237538)
- TNF protein results in increased susceptibility to the compound (PMID 12243866)
- the compound promotes the reaction [Drugs, Chinese Herbal results in increased expression of TNFRSF10A protein] (PMID 28587418)
- Drugs, Chinese Herbal promotes the reaction [the compound results in increased expression of TNFRSF10A protein] (PMID 28587418)
- the compound promotes the reaction [Drugs, Chinese Herbal results in increased expression of TNFRSF10B protein] (PMID 28587418)
- Drugs, Chinese Herbal promotes the reaction [the compound results in increased expression of TNFRSF10B protein] (PMID 28587418)
- Taurine inhibits the reaction [the compound results in decreased expression of TPH1 mRNA] (PMID 23392890)
- salubrinal promotes the reaction [the compound results in increased expression of TRIB3 mRNA] (PMID 23892647)
- Thioctic Acid inhibits the reaction [the compound results in increased expression of TRIB3 mRNA] (PMID 23892647)
- Metformin inhibits the reaction [the compound results in increased expression of TRIM21 mRNA] (PMID 29095437)
- Metformin inhibits the reaction [the compound results in decreased expression of TRIM39 mRNA] (PMID 29095437)
- Acetylcysteine inhibits the reaction [the compound results in decreased expression of and results in increased phosphorylation of TRP53 protein] (PMID 21565247)
- antimony trichloride promotes the reaction [the compound results in increased expression of TRP53 protein] (PMID 34091186)
- the compound promotes the reaction [antimony trichloride results in increased expression of TRP53 protein] (PMID 34091186)
- the compound results in decreased expression of and results in increased phosphorylation of TRP53 protein (PMID 21565247)
- Metformin inhibits the reaction [the compound results in decreased expression of TRPC1 mRNA] (PMID 29095437)
- the compound promotes the reaction [Dexamethasone results in increased expression of TSC22D3 mRNA] (PMID 17081986)
- Acetylcysteine inhibits the reaction [the compound results in decreased expression of TXN protein] (PMID 24157283)
- Metformin inhibits the reaction [the compound results in increased expression of UAP1L1 mRNA] (PMID 29095437)
- Metformin inhibits the reaction [the compound results in decreased expression of UBE2B mRNA] (PMID 29095437)
- [the compound co-treated with huachansu] results in decreased expression of VEGFA protein (PMID 21434348)
- [Genistein co-treated with the compound] results in decreased expression of VEGFA protein (PMID 21078540)
- SB 203580 inhibits the reaction [the compound results in increased expression of VEGFA mRNA] (PMID 22488045)
- Thioctic Acid inhibits the reaction [the compound results in increased expression of VEGFA mRNA] (PMID 22488045)
- U 0126 inhibits the reaction [the compound results in increased expression of VEGFA mRNA] (PMID 22488045)
- Metformin inhibits the reaction [the compound results in increased expression of VPS53 mRNA] (PMID 29095437)
- antimony trichloride promotes the reaction [the compound results in increased expression of XBP1 protein] (PMID 34091186)
- Metformin inhibits the reaction [the compound results in decreased expression of ZBTB21 mRNA] (PMID 29095437)
- Metformin inhibits the reaction [the compound results in increased expression of ZFP715 mRNA] (PMID 29095437)
- Metformin inhibits the reaction [the compound results in decreased expression of ZFP982 mRNA] (PMID 29095437)

Effects on cell and tissue processes:
- [the compound co-treated with Arsenicum Album-200] results in increased acid phosphatase activity, in Liver (PMID 17718811)
- [the compound co-treated with Arsenicum Album-200] results in increased acid phosphatase activity, in Spleen (PMID 17718811)
- the compound inhibits the reaction [INS protein results in increased activation of protein kinase B activity], in Liver (PMID 35226250)
- the compound results in decreased activation of protein kinase B activity, in Myeloid-Derived Suppressor Cells (PMID 28454374)
- [the compound results in increased negative regulation of protein phosphorylation] which results in decreased activation of protein kinase B activity, in Muscle Fibers, Skeletal, Cell Line (PMID 32184170)
- the compound results in increased acute inflammatory response, in Urinary Bladder (PMID 22099998)

Compound: Arsenic Trioxide (MeSH D000077237)
